MNXR186805: galactan 1,3-beta-galactosidase

Reaction: 2 D-galactose (MNXM1108176) = beta-D-Galp-(1->3)-D-Galp (MNXM736077) + H2O (WATER)
Mass and charge balanced.
EC numbers: 3.2.1.145 (galactan 1,3-beta-galactosidase)

The same reaction in each source database:
- MetaCyc RXN-19766: beta-D-galactopyranosyl-(1->3)-D-galactopyranose + H2O => 2 D-galactopyranose
- ModelSEED rxn46315: H2O + (1->3)-beta-D-galactobiose = 2 Galactose
